Organism: Arabidopsis thaliana
Source: PlantGSEA

Genes (11):
- AT3G07170 (Sterile alpha motif (SAM) domain-containing protein)
- CALS1 (callose synthase 1)
- CalS7 (glucan synthase-like 7)
- GSL03 (glucan synthase-like 3)
- GSL04 (glucan synthase-like 4)
- GSL05 (glucan synthase-like 5)
- GSL09 (glucan synthase-like 9)
- GSL1 (glucan synthase-like 1)
- GSL11 (glucan synthase-like 11)
- GSL12 (glucan synthase-like 12)
- GSL8 (glucan synthase-like 8)

Gene list: GLYCOSYLTRANSFERASE_GENE_FAMILIES_GLYCOSYLTRANSFERASE_FAMILY-_48
Glycosyltransferase Gene Families ,Glycosyltransferase Family- 48
Collection: TAIR Gene Family
